Defective DPM3 causes CDG-1o

Organism: Homo sapiens
Source: Reactome R-HSA-4719360

Dolichyl-phosphate mannosyltransferase (DPM), a heterotrimeric protein embedded in the endoplasmic reticulum membrane, mediates the transfer of mannose (from cytosolic GDP-mannose) to dolichyl phosphate (DOLP) to form dolichyl-phosphate-mannose (DOLPman). The first subunit of the heterotrimer (DPM1) appears to be the actual catalyst, and the other two subunits (DPM2 and 3) appear to stabilise it (Maeda et al. 2000). Defects in DPM3 can cause congenital disorder of glycosylation 1o (DPM3-CDG, CDG1o; MIM:612937), a multisystem disorder caused by a defect in glycoprotein biosynthesis and characterised by under-glycosylated serum glycoproteins. CDG type 1 diseases result in a wide variety of clinical features, such as defects in the nervous system development, psychomotor retardation, dysmorphic features, hypotonia, coagulation disorders, and immunodeficiency (Lefeber et al. 2009).
Four biosynthetic pathways depend on DOLPman; N-glycosylation, O-mannosylation, C-Mannosylation and GPI-anchor biosynthesis. A defect in DPM3 strongly reduces O-mannosylation of alpha-dystroglycan, explaining the clinical phenotype of muscular dystrophy and linking the congenital disorders of glycosylation with the dystroglycanopathies (Lefeber et al. 2009).
PMID: 19576565, 10835346

Parent pathway: Diseases associated with glycosylation precursor biosynthesis

Steps:

Step 1. Defective DPM3 does not transfer mannose to DOLP to form DOLPman
Failed reaction: it does not take place, and no products form. Normal inputs: GDP-Man [cytosol] + DOLDP [cytoplasmic side of endoplasmic reticulum membrane]
Defective catalyst: DPM1:DPM2:DPM3 L85S [endoplasmic reticulum membrane], lacking its normal dolichyl-phosphate beta-D-mannosyltransferase activity (EC 2.4.1.83)
Dolichyl-phosphate mannosyltransferase (DPM), a heterotrimeric protein embedded in the endoplasmic reticulum membrane, mediates the transfer of mannose (from cytosolic GDP-mannose) to dolichyl phosphate (DOLP) to form dolichyl-phosphate-mannose (DOLPman). The first subunit of the heterotrimer (DPM1) appears to be the actual catalyst, and the other two subunits (DPM2 and 3) appear to stabilise it (Maeda et al. 2000). Defects in DPM3 can cause congenital disorder of glycosylation 1o (DPM3-CDG, CDG1o; MIM:612937), a multisystem disorder caused by a defect in glycoprotein biosynthesis and characterised by under-glycosylated serum glycoproteins. CDG type 1 diseases result in a wide variety of clinical features, such as defects in the nervous system development, psychomotor retardation, dysmorphic features, hypotonia, coagulation disorders, and immunodeficiency (Lefeber et al. 2009). Normally, the DPM3 subunit tethers the catalytic DPM1 subunit to the ER membrane. A homozygous 254T-C transition in the DPM3 gene results in a leu85-to-ser (L85S) substitution in a highly conserved residue in the coiled-coil domain. This mutant shows a reduced binding capacity to DPM1 which vastly reduces dolichyl-phosphate mannosyltransferase activity and therefore little or no DOLPman is formed (Lefeber et al. 2009).
Where:
  GDP-Man = GDP-alpha-D-mannose(2-)
  DOLDP = dolichyl diphosphate(3-)
  DPM1:DPM2:DPM3 L85S = complex of DPM1, DPM3 L85S, DPM2
PMID: 19576565, 10835346

Participating genes (3): DPM1, DPM2, DPM3